Organism: Mus musculus

Receptors in cell-cell communication lists:
Nrxn1 (Neurexin-1): listed by Baccin 2020, Cain 2020, CellTalkDB, ConnectomeDB2025, LIANA mouse consensus, NicheNet v1, Skelly 2018; inferred from the human pair; membrane ligand; curators' verdict: not expressed; PMID 8576240, 9325340
Nrxn2 (Neurexin-2): listed by Baccin 2020, Cain 2020, CellTalkDB, ConnectomeDB2025, LIANA mouse consensus, NicheNet v1, Skelly 2018; inferred from the human pair; membrane ligand; curators' verdict: not expressed; PMID 8576240
Nrxn3 (Neurexin-3): listed by Baccin 2020, Cain 2020, CellTalkDB, ConnectomeDB2025, NicheNet v1, Skelly 2018; inferred from the human pair; membrane ligand; curators' verdict: not expressed; PMID 8576240
Ptprd (Receptor-type tyrosine-protein phosphatase delta): listed by ConnectomeDB2025; PMID 33758193
Tgfbr1 (TGF-beta receptor type-1): listed by NicheNet v1; predicted

Ligand: Nlgn3
Protein name: Neuroligin-3